MIR4518 (Homo sapiens): relations recorded in Comparative Toxicogenomics Database

MIR4518 is affected by decabromodiphenyl ether [PMID 34166751]; sodium arsenite [PMID 25879800].